Curated chemical-gene interactions, Comparative Toxicogenomics Database
Organism: organism not stated

The compound results in decreased activity of protein:
- NAT10 (PMID 29703891)

Compound: 4-(4-cyanophenyl)-2-(2-cyclopentylidenehydrazinyl)thiazole (MeSH C000588556)
